Organism: Caenorhabditis elegans

Components:
1. nud-2 (Protein nud-2, UniProt O45717)
2. lis-1 (Lissencephaly-1 homolog, UniProt Q9NDC9)

Evidence: biological system reconstruction evidence based on inference from background scientific knowledge used in manual assertion (ECO:0005547)
References: PMID 20005871, PMID 16996038

Complex: lis-1-nud-2 microtubule-associated dynein motor complex
Complex Portal accession: CPX-1389

Motor complex that trafficks organelles, proteins and RNA towards the minus ends of microtubules. In particular, the complex plays a role in cellular processes including cell division, mitosis, meiosis, cell proliferation. The complex is recruited to the nuclear envelope to regulate nuclear migrations in hypodermal precursor cells. Its role in nuclear trafficking is through interactions with the nuclear migration protein unc-83. nud-2 interacts with unc-83 within the unc-83-unc-84 complex (CPX-1385) and this recruits the motor complex to nuclear envelope where it is involved in the regulation of nuclear migrations in hypodermal precursor cells. The complex is a component of a larger assembly that associates with microtubules through dynein.

Gene Ontology: microtubule binding (GO:0008017); microtubule associated complex (GO:0005875); nuclear migration along microfilament (GO:0031022)